# Cefoselis
KEGG drug group DG01206

Class:
- Antibacterial
- DG01710  beta-Lactam antibiotic
- DG01714  Cephalosporin skeleton group
- DG01488  Cephem
- DG01804  Oxyimino beta-lactam

Members:
- D07646  Cefoselis (INN)
- D02232  Cefoselis sulfate (JAN)
